Causal activity model. Organism: Homo sapiens.

1. receptor ligand activity, enabled by APOB [direct assay: PMID 27477018]
   input: TREM2 [PMID 27477018]
   occurs in: extracellular region [PMID 26224785]
   part of: cellular response to lipoprotein particle stimulus [PMID 27477018]
   directly positively regulates (+) step 2 (TREM2 transmembrane signaling receptor activity) [direct assay: PMID 27477018]

2. transmembrane signaling receptor activity, enabled by TREM2 [direct assay: PMID 30333625]
   input: TYROBP [PMID 29518356]
   occurs in: plasma membrane (part of microglial cell) [PMID 27477018]
   part of: cellular response to lipoprotein particle stimulus [PMID 27477018]
   directly positively regulates (+) step 3 (TYROBP protein-macromolecule adaptor activity) [direct assay: PMID 29518356]

3. protein-macromolecule adaptor activity, enabled by TYROBP [direct assay: PMID 23459077]
   input: SYK [PMID 23459077]
   occurs in: plasma membrane (part of microglial cell) [PMID 23459077]
   part of: cellular response to amyloid-beta [PMID 23459077]
   directly positively regulates (+) step 4 (SYK protein tyrosine kinase activity) [direct assay: PMID 23459077]

4. protein tyrosine kinase activity, enabled by SYK [sequence similarity: GO_REF:0000024]
   occurs in: cytoplasm (part of microglial cell) [GO_REF:0000024]
   part of: cellular response to amyloid-beta [PMID 29518356]

Gene products: APOB, SYK, TREM2, TYROBP

Model: TREM2 activated by APOB. (Human)